Phosphatidylcholine metabolism

Organism: Cryptosporidium muris RN66
Source: Library of Apicomplexan Metabolic Pathways (LAMP)

Phospholipids are crucial components of the cell membrane bilayers. Most of these phospholipids are composed of a diglyceride (diacylglycerol) moiety, a phosphate group and a simple organic molecule such as choline, serine or ethanolamine. The anionic phosphate groups and polar groups such as choline form the hydrophilic heads and the fatty acid chains in diacylglycerol form the hydrophobic tails in the membrane bilayer. A phospholipid with choline as simple organic molecule is phosphatidylcholine and it is also known as lecithin.
The apicomplexan parasites, Plasmodium falciparum and Toxoplasma gondii can de novo synthesise phospholipids such as phosphatidylcholine and phosphatidylethanolamine from choline and ethanolamine respectively [1, 2]. The analysis of the Cryptosporidium genomes showed that they can also de novo synthesise phosphatidylcholine from choline. They also possess the enzymes which catalyse the metabolism of the phospholipids. In contrast to T. gondii phosphatidylcholine metabolism pathway, Cryptosporidium species do not possess the abilities to synthesise choline phosphate from O-phosphoethanolamine and betaine from choline.

Sources and fates of metabolites:
- substrate Choline, from Host
- product Phosphatidylcholine, used in Phosphatidylethanolamine and phosphatidylserine metabolism
- substrate S-adenosylmethionine, from Methionine metabolism
- product S-adenosylhomocysteine, used in Methionine metabolism
- substrate 1,2-Diacylglycerol, from Phosphatidylethanolamine and phosphatidylserine metabolism, Inositol phosphate metabolism
- product sn-glycerol-3P, used in Phosphatidylethanolamine and phosphatidylserine metabolism

Enzymes:
- Choline kinase; EC Number: 2.7.1.32; Gene id: CMU_001530
- Choline-phosphate cytidylyltransferase; EC Number: 2.7.7.15; Gene id: CMU_025070
- Diacylglycerol choline phosphotransferase; EC Number: 2.7.8.2; Gene id: CMU_012500
- Diacylglycerol choline phosphotransferase; EC Number: 2.7.8.2; Gene id: CMU_017860
- Phospholipase A2; EC Number: 3.1.1.4; Gene id: CMU_002900
- Phospholipase A2; EC Number: 3.1.1.4; Gene id: CMU_034720
- Lysophospholipase; EC Number: 3.1.1.5; Gene id: CMU_020670
- Phospholipase C; EC Number: 3.1.4.3; Gene id: CMU_017610
- Glycerophosphodiester phosphodiesterase; EC Number: 3.1.4.46; Gene id: CMU_041430
- SEC14; EC Number: none; Gene id: CMU_005840
- SEC14; EC Number: none; Gene id: CMU_035960
- SEC14; EC Number: none; Gene id: CMU_043210
